BioModels BIOMD0000000159: Zatorsky2006_p53_Model1

Organism: Homo sapiens
Publication: PMID 16773083, doi:10.1142/S0218339000000031
Annotated as: KEGG hsa04115, GO:0030330

The model reproduces the time profile of p53 and Mdm2 as depicted in Fig 6B of the plot for model 1. Results obtained on MathSBML.

Compartments: cell (size 1) BTO:0000093

Species
- p53: symbol x; initial 0; UniProt P04637 TP53
- Mdm2: symbol y; initial 0; UniProt Q00987 MDM2
- precursor Mdm2: symbol y0; initial 0

Reactions
1. p53 production: (nothing) => p53
   rate = compartment * beta_x * psi
   GO:0006412
2. Mdm2 independent p53 degradation: p53 => (nothing)
   rate = compartment * alpha_x * x
   GO:0042176
3. Mdm2 dependent p53 degradation: p53 => (nothing)
   modifier: Mdm2 (raises the rate)
   rate = compartment * alpha_xy * y * x
   GO:0042176
4. p53 dependent Mdm2 precursor production: (nothing) => precursor Mdm2
   modifier: p53 (raises the rate)
   rate = compartment * beta_y * x * psi
   GO:0006351
5. Mdm2 synthesis from precursor: precursor Mdm2 => Mdm2
   rate = compartment * alpha_0 * y0
   GO:0006412
6. Mdm2 degradation: Mdm2 => (nothing)
   rate = compartment * alpha_y * y
   GO:0044257

Parameters
beta_x = 0.3; psi = 1; alpha_x = 0; alpha_xy = 3.2; beta_y = 0.4; alpha_y = 0.1; alpha_0 = 0.1